# C1b-C2b:*-*:C1a+C1b-C1a+C2b; C1b-C2b:*-*:C1b+C6a-C2b+C6a
KEGG reaction class RC00582 (atom-type changes at the reaction centre, the different atoms and the matched atoms)

## Substrate-product pairs
* Butanoic acid / 2-Butenoate

## Reactions
* Butanoic acid + NAD+ <=> 2-Butenoate + NADH + H+ (R01689)
